RHEA:47072: 1-eicosanoylglycerol + H2O = eicosanoate + glycerol + H(+)

Left side:
- 1-eicosanoylglycerol [1-icosanoylglycerol]: CHEBI:142495; formula C23H46O4, charge 0; SMILES CCCCCCCCCCCCCCCCCCCC(=O)OCC(O)CO
- H2O [water]: CHEBI:15377; formula H2O, charge 0; SMILES O
Right side:
- eicosanoate [icosanoate]: CHEBI:32360; formula C20H39O2, charge -1; SMILES CCCCCCCCCCCCCCCCCCCC(=O)[O-]
- glycerol: CHEBI:17754; formula C3H8O3, charge 0; SMILES OCC(O)CO
- H(+) [hydron]: CHEBI:15378; formula H, charge 1; SMILES [H+]
Reaction SMILES (left to right): CCCCCCCCCCCCCCCCCCCC(=O)OCC(O)CO.[H]O[H]>>CCCCCCCCCCCCCCCCCCCC(=O)[O-].OCC(O)CO.[H+]
Status: approved, chemically balanced.
Gene Ontology function: GO:0047372 monoacylglycerol lipase activity
Specific form of: a 1-acylglycerol + H2O = glycerol + a fatty acid + H(+) (RHEA:34019)

Literature: PMID:30237167
